vicanicin
Homo sapiens, Comparative Toxicogenomics Database, MeSH C570018

Vicanicin results in decreased expression of protein:
- BCL2, HSPA1A, NOS2 (PMID 22063921)

Vicanicin results in increased expression of protein:
- BAX, TNFSF10 (PMID 22063921)

Vicanicin results in increased activity of protein:
- CASP3 (PMID 22063921)
